Organism: Homo sapiens
Source: CollecTRI2
Regulator class: transcription cofactor
Content: signed links from curated resources and from text mining of abstracts (ExTRI2); counts in brackets are statements of an increase or a decrease

Activated targets (1):
- ATF3 (activating transcription factor 3): ExTRI2; PMID 33480129

Repressed targets (1):
- DUSP1 (dual specificity phosphatase 1): ExTRI2 (1 up, 1 down); PMID 33480129

Regulator: IRF2BP1 (interferon regulatory factor 2 binding protein 1)
